Pathway figure: Metaorganismal pathway of trimethylamine N oxide (TMAO) biosynthesis and linking to cardiovascular disease
Paper: Gut microbiota derived metabolites in cardiovascular health and disease. Zeneng Wang, et al. Protein Cell. 2018 May;9(5):416-431. PMC5960473, F1

Caption: Metaorganismal pathway of trimethylamine N oxide (TMAO) biosynthesis and linking to cardiovascular disease. FMOs, Flavin monooxygenases. R1, R2, CH3(CH2)n1(CH=CH)n2, n2 = 0, 1, 2….6, n1 + 2n2 = 15, 17, 19, 21
